MNXR199476: reaction in the MetaNetX namespace

Reaction: GDP + Man11GlcNAc2-[protein]  (isomer 11A1,2,3,4B1,3,4C3) + H(+) = GDP-alpha-D-mannose + Man10GlcNAc2-[protein]  (isomer 10A1,2,3,4B1,3,4)
Mass and charge balanced.
EC numbers: 2.4.1

The same reaction in each source database:
- MetaCyc RXN-22686: GDP-alpha-D-mannose + Man10GlcNAc2-[protein]  (isomer 10A1,2,3,4B1,3,4) => Man11GlcNAc2-[protein]  (isomer 11A1,2,3,4B1,3,4C3) + GDP + H+
